New Druggable Targets for Rheumatoid Arthritis Based on Insights From Synovial Biology
New Druggable Targets for Rheumatoid Arthritis Based on Insights From Synovial Biology. Gurvisha Sandhu, et al. Front Immunol. 2022;13:834247. PMC8899708, F5

Pathway and structural details of MAP3K8 as potential drug target. (A) Diagrammatic representation of MAP3K8 signaling in innate and stromal cells for persistent inflammation. (B) Unique binding mode of a preclinical inhibitor in MAP3K8 kinase domain (PDB: 5IU2). Active site residues providing hydrogen bond and hydrophobic interactions are present in hinge region, helix-αC element as well as selectivity pocket formed due to extended flexible P-loop of kinase domain. Secondary structure of kinase domain is rendered as line ribbon including P-loop in blue, hinge region in red and rest of the domain in white. Key residues of the domain are rendered as black sticks, water molecules as sticks in element color and inhibitor as yellow ball and stick model. Soft surface of inhibitor is depicted in light yellow and hydrogen bond interactions as yellow dashed lines.

Possible Homo sapiens genes, matched automatically to the figure's text: CD40, MAP3K8, MMP3, MMP1
